Organism: Arabidopsis thaliana
Source: PlantGSEA

Genes (16):
- AT1G69170 (Squamosa promoter-binding protein-like (SBP domain) transcription factor family protein)
- AT1G76580 (Squamosa promoter-binding protein-like (SBP domain) transcription factor family protein)
- SPL1 (squamosa promoter binding protein-like 1)
- SPL10 (squamosa promoter binding protein-like 10)
- SPL11 (squamosa promoter-like 11)
- SPL12 (squamosa promoter-binding protein-like 12)
- SPL13A (Squamosa promoter-binding protein-like (SBP domain) transcription factor family protein)
- SPL14 (squamosa promoter binding protein-like 14)
- SPL15 (squamosa promoter binding protein-like 15)
- SPL2
- SPL3 (squamosa promoter binding protein-like 3)
- SPL4 (squamosa promoter binding protein-like 4)
- SPL5 (squamosa promoter binding protein-like 5)
- SPL7 (squamosa promoter binding protein-like 7)
- SPL8 (squamosa promoter binding protein-like 8)
- SPL9 (squamosa promoter binding protein-like 9)

Gene list: SBP_TRANSCRIPTION_FACTOR_FAMILY
SBP Transcription Factor Family
Collection: other
